# ptdss1a, phosphatidylserine synthase 1a (Danio rerio)

Lipid-related gene in the LIPID MAPS Proteome Database (LMP011694). Gene ID 393931. UniProt Q803C9.

Synonyms: PSS-1; ptdss1; zgc:55906
Alternate names: phosphatidylserine synthase 1; ptdSer synthase 1; serine-exchange enzyme I
EC Number: 2.7.8.29
Catalytic Activity: L-1-phosphatidylethanolamine + L-serine = L-1- phosphatidylserine + ethanolamine.
Function: Catalyzes a base-exchange reaction in which the polar head group of phosphatidylethanolamine (PE) or phosphatidylcholine (PC) is replaced by L-serine. In membranes, PTDSS1 catalyzes mainly the conversion of phosphatidylcholine. Also converts, in vitro and to a lesser extent, phosphatidylethanolamine (By similarity). {ECO:0000250}.
Pathway: Phospholipid metabolism; phosphatidylserine biosynthesis.
Similarity: Belongs to the phosphatidyl serine synthase family. {ECO:0000305}.
Subcellular Location: Endoplasmic reticulum membrane {ECO:0000250}; Multi-pass membrane protein {ECO:0000250}. Note=Highly enriched in the mitochondria-associated membrane (MAM). {ECO:0000250}.
KEGG pathways: Glycerophospholipid metabolism; Metabolic pathways
Reactome pathways: Glycerophospholipid biosynthesis; Synthesis of PS
GO function: transferase activity (IEA)
GO process: phosphatidylserine biosynthetic process (IEA)
GO component: endoplasmic reticulum (IEA); integral component of membrane (IEA)
Domains: Phosphatidyl serine synthase